The Phe-Arg Tripeptide-Pillar[5]Arene Channel (TPPA-C) Family (TC 1.D.42)

Transporter Classification Database family. Class 1: Channels/Pores; subclass 1.D: Non-Ribosomally Synthesized Channels.

Three artificial (synthetic) transmembrane channel molecules have been designed and synthesized by attaching positively charged Phe/Arg-incorporated tripeptide chains to pillar[5]arene (Si et al. 2014). Fluorescent and patch-clamp experiments revealed that voltage can drive the molecules to insert into and leave from a lipid bilayer and thus switch the transport of K+ ions on and off. One of the molecules was found to display antimicrobial activity toward Bacillus subtilis with a half maximal inhibitory concentration (IC50) of 10 muM which is comparable to that of the natural channel-forming peptide alamethicin (Si et al. 2014).